Organism: Yersinia pseudotuberculosis serotype O:1b (strain IP 31758)

Sub-pathway: L-serine from 3-phospho-D-glycerate
Step 2 of 3: Phosphoserine aminotransferase, gene serC (YpsIP31758_2583), UniProt A7FJX0, EC 2.6.1.52
  O-phospho-L-serine + 2-oxoglutarate = 3-phosphooxypyruvate + L-glutamate [RHEA:14329]
  4-(phosphooxy)-L-threonine + 2-oxoglutarate = (R)-3-hydroxy-2-oxo-4-phosphooxybutanoate + L-glutamate [RHEA:16573]
  Cofactors: pyridoxal 5'-phosphate
  Location: Cytoplasm
  Evidence for the pathway: by sequence model

Pathway: L-serine biosynthesis (amino-acid biosynthesis) in Yersinia pseudotuberculosis serotype O:1b (strain IP 31758).
